hsa-miR-328-5p
Sus scrofa, miRTarBase

Content: experimentally tested microRNA to target interactions; genes are those of the organism named

Repressed targets with strong evidence (1):
- GHRHR (growth hormone releasing hormone receptor): Luciferase reporter assay, Western blotting, qRT-PCR, ELISA; PMID 32508238
